Tgif1 (MGI:MGI:1194497)
Organism: Mus musculus
Type: Gene Ontology causal activity model

Annotated activities:
- Tgif1 has JUN kinase binding [sequence orthology: GO_REF:0000008]
- Tgif1 has chromatin binding [direct assay: PMID 16428452]
- Tgif1 acts causally upstream of or within nodal signaling pathway [genetic interaction: PMID 20040491]
- Tgif1 acts causally upstream of or within positive regulation of fibroblast proliferation [mutant phenotype: PMID 16705179]
- Tgif1 acts causally upstream of or within dorsal/ventral pattern formation (occurs in brain) [mutant phenotype: PMID 17082251]
- Tgif1 acts causally upstream of or within regulation of gastrulation [genetic interaction: PMID 20040491]
- Tgif1 acts causally upstream of or within negative regulation of transcription by RNA polymerase II [genetic interaction: PMID 16428452]
- Tgif1 acts causally upstream of or within negative regulation of cell population proliferation [mutant phenotype: PMID 17082251]
- Tgif1 acts causally upstream of or within neural tube closure [mutant phenotype: PMID 17082251]
- Tgif1 acts causally upstream of or within positive regulation of neuron differentiation [direct assay: PMID 18973577]
- Tgif1 acts causally upstream of or within negative regulation of retinoic acid receptor signaling pathway [mutant phenotype: PMID 16428452]
- Tgif1 acts causally upstream of or within retina development in camera-type eye (results in development of retina) [direct assay: PMID 18973577]
- Tgif1 acts causally upstream of or within determination of left/right symmetry [mutant phenotype: PMID 16705179]
- Tgif1 has protein binding; input Rxra [physical interaction: PMID 16428452]
Other statements:
- Tgif1 (located in nucleus) [direct assay: PMID 21503901]